compound 51 [Mallinger et al., 2016]
Type: synthetic organic

Targets:
1. cyclin dependent kinase 19 [CDK19] (inhibitor, inhibition, selective; pIC50 8.2; human; PMID 27326329)
2. cyclin dependent kinase 8 [CDK8] (inhibitor, inhibition, selective; pIC50 8.3; human; PMID 27326329)